Serine/threonine-protein kinase MST4 (gene MST4, UniProt Q9P289, HMDBP08763); also called MST-4, Mammalian STE20-like protein kinase 4, Mst3 and SOK1-related kinase, STE20-like kinase MST4, Serine/threonine-protein kinase MASK, SubName: Serine/threonine protein kinase MST4a

Organism: Homo sapiens
EC: 2.7.11.1
Location: Cytoplasm; Golgi apparatus membrane; Peripheral membrane protein; Cytoplasmic side
General function: Involved in protein kinase activity
Specific function: Mediator of cell growth. Modulates apoptosis
Domains: Pkinase (PF00069)

Associated metabolites:
Magnesium; Adenosine triphosphate; ADP

Gene Ontology:
Function: binding; protein serine/threonine kinase activity; protein kinase activity; atp binding; adenyl ribonucleotide binding; purine nucleoside binding; nucleoside binding; adenyl nucleotide binding; kinase activity; transferase activity, transferring phosphorus-containing groups; catalytic activity; transferase activity
Process: phosphorylation; metabolic process; protein amino acid phosphorylation; phosphate metabolic process; phosphorus metabolic process; cellular metabolic process

References:
PMID 14702039, PMID 15489334, PMID 18669648, PMID 18691976, PMID 19369195, PMID 15772651, PMID 17344846, PMID 11181995, PMID 11641781, PMID 11306563, PMID 11741893, PMID 17360971, PMID 19370760, PMID 20332113